MNXR172798: soluble epoxide hydrolase

Reaction: (1,2-Dihydroxypropyl) benzene = trans-2-Methylstyrene 7,8-oxide + H2O
Mass and charge balanced.
Compounds:
- (1,2-Dihydroxypropyl) benzene (MNXM819759; sabiorkM:31020), C9H12O2, charge 0, SMILES C[C@@H](O)[C@H](O)C1=CC=CC=C1
- trans-2-Methylstyrene 7,8-oxide (MNXM819760; sabiorkM:31021), C9H10O, charge 0, SMILES CC1OC1C1=CC=CC=C1
- H2O (WATER; mnx:WATER), H2O, charge 0, SMILES [H]O[H]
EC numbers: 3.3.2.10 (soluble epoxide hydrolase)

The same reaction in each source database:
- SABIO-RK 15008: H2O + trans-2-Methylstyrene 7,8-oxide = (1,2-Dihydroxypropyl) benzene
